# DNA-3'-diphospho-5'-guanosine diphosphatase
EC 3.6.1.72
Class: Hydrolases > Acting on acid anhydrides > In phosphorus-containing anhydrides
Systematic name: [DNA]-3'-diphospho-5'-guanosine hydrolase (guanosine 5'-phosphate-forming)
Also called: aprataxin; DNA-3'pp5'G guanylate hydrolase; APTX (gene name); HNT3 (gene name)

## Reaction
- [DNA]-3'-diphospho-5'-guanosine + H2O = [DNA]-3'-phosphate + GMP

## Substrates
- [DNA]-3'-diphospho-5'-guanosine; H2O

## Products
- [DNA]-3'-phosphate; GMP

## Comment
- Aprataxin is a DNA-binding protein that catalyses (among other activities) the 3' decapping of DNA-ppG (formed by EC 6.5.1.8, 3'-phosphate/5'-hydroxy nucleic acid ligase) [1]. The enzyme binds the guanylate group to a histidine residue at its active site, forming a covalent enzyme-nucleotide phosphate intermediate, followed by the hydrolysis of the guanylate from the nucleic acid and its eventual release. The enzyme also possesses the activity of EC 3.6.1.71, adenosine-5'-diphospho-5'-[DNA] diphosphatase, and EC 3.6.1.70, guanosine-5'-diphospho-5'-[DNA] diphosphatase.

## Orthologs
- aprataxin (APTX, K10863): human APTX; budding yeast HNT3; Arabidopsis APTX

## History
- EC 3.6.1.72 created 2017 as EC 3.1.12.2, transferred 2019 to EC 3.6.1.72

## References
- Das U et al. Impact of DNA3'pp5'G capping on repair reactions at DNA 3' ends. Proc Natl Acad Sci U S A 111:11317-22 (2014) PMID:25049385
- Chauleau M et al. DNA3'pp5'G de-capping activity of aprataxin: effect of cap nucleoside analogs and structural basis for guanosine recognition. Nucleic Acids Res 43:6075-83 (2015) PMID:26007660
